Cadmium (part 11 of 30)
Mus musculus, Comparative Toxicogenomics Database, MeSH D002104

- [Cadmium Chloride results in increased abundance of Cadmium] which results in increased expression of HPS5 mRNA (PMID 37236586)
- [Cadmium Chloride results in increased abundance of Cadmium] which results in decreased expression of HRAS mRNA (PMID 37236586)
- [Cadmium Chloride results in increased abundance of Cadmium] which results in decreased expression of HRH1 mRNA (PMID 28111341)
- [Cadmium Chloride results in increased abundance of Cadmium] which results in decreased expression of HS1BP3 mRNA (PMID 37325564)
- [Cadmium Chloride results in increased abundance of Cadmium] which results in increased expression of HS1BP3 mRNA (PMID 37236586)
- [Cadmium Chloride results in increased abundance of Cadmium] which results in increased expression of HS3ST3A1 mRNA (PMID 37236586)
- [Tetradecanoylphorbol Acetate co-treated with [Cadmium Chloride results in increased abundance of Cadmium]] affects the expression of HS6ST2 mRNA (PMID 31904401)
- [Cadmium Chloride results in increased abundance of Cadmium] which results in increased expression of HSD11B2 mRNA (PMID 37325564)
- [Cadmium Chloride results in increased abundance of Cadmium] which results in decreased expression of HSD17B1 protein (PMID 32199951)
- [Cadmium Chloride results in increased abundance of Cadmium] which results in increased expression of HSD17B12 mRNA (PMID 37325564, 38382403)
- [Cadmium Chloride results in increased abundance of Cadmium] which results in increased expression of HSD17B4 mRNA (PMID 38382403)
- [Cadmium Chloride results in increased abundance of Cadmium] which results in increased expression of HSD17B6 mRNA (PMID 37236586)
- [Letrozole co-treated with Cadmium] results in increased expression of HSD17B7 mRNA (PMID 35236366)
- [Cadmium Chloride results in increased abundance of Cadmium] which results in decreased expression of HSD3B1 mRNA (PMID 32199951)
- [Cadmium Chloride results in increased abundance of Cadmium] which results in increased expression of HSD3B2 mRNA (PMID 37236586)
- [Cadmium Chloride results in increased abundance of Cadmium] which results in increased expression of HSD3B3 mRNA (PMID 37236586)
- Letrozole inhibits the reaction [Cadmium results in decreased expression of HSD3B6 mRNA] (PMID 35236366)
- [Letrozole co-treated with Cadmium] results in increased expression of HSD3B7 mRNA (PMID 35236366)
- [Cadmium Chloride results in increased abundance of Cadmium] which results in decreased expression of HSDL2 mRNA (PMID 37236586)
- HSF1 protein affects the reaction [Cadmium results in increased expression of HSPA1B protein] (PMID 16282982)
- [Cadmium Chloride results in increased abundance of Cadmium] which results in decreased expression of HSP25-PS1 mRNA (PMID 37325564)
- [Cadmium Chloride results in increased abundance of Cadmium] which results in increased expression of HSP90AA1 mRNA (PMID 28111341)
- [Cadmium Chloride results in increased abundance of Cadmium] which results in decreased expression of HSP90B1 mRNA (PMID 37236586)
- [Cadmium Chloride results in increased abundance of Cadmium] which results in decreased expression of HSPA13 mRNA (PMID 37236586)
- [Cadmium Chloride results in increased abundance of Cadmium] which results in decreased expression of HSPA1A mRNA (PMID 37236586, 37325564)
- [Cadmium Chloride results in increased abundance of Cadmium] which results in decreased expression of HSPA1B mRNA (PMID 37325564)
- [Cadmium Chloride results in increased abundance of Cadmium] which results in decreased expression of HSPA4L mRNA (PMID 37325564)
- [Cadmium Chloride results in increased abundance of Cadmium] which results in increased expression of HSPA5 protein (PMID 37261864)
- CDN1163 inhibits the reaction [Cadmium results in increased expression of HSPA5 protein] (PMID 36983052)
- [Cadmium Chloride results in increased abundance of Cadmium] which results in decreased expression of HSPB1 mRNA (PMID 37236586)
- [Tetradecanoylphorbol Acetate co-treated with [Cadmium Chloride results in increased abundance of Cadmium]] affects the expression of HSPB1 mRNA (PMID 31904401)
- [Cadmium Chloride results in increased abundance of Cadmium] which results in decreased expression of HSPB2 mRNA (PMID 37325564)
- [Cadmium Chloride results in increased abundance of Cadmium] which results in decreased expression of HSPD1 protein (PMID 37022104)
- [Cadmium Chloride results in increased abundance of Cadmium] which results in increased oxidation of HSPD1 protein (PMID 30529385)
- Polystyrenes inhibits the reaction [[Cadmium Chloride results in increased abundance of Cadmium] which results in decreased expression of HSPD1 protein] (PMID 37022104)
- [Cadmium Chloride results in increased abundance of Cadmium] which results in decreased expression of HSPH1 mRNA (PMID 37325564)
- [Cadmium Chloride results in increased abundance of Cadmium] which results in increased expression of HSPH1 mRNA (PMID 37236586)
- [Cadmium Chloride results in increased abundance of Cadmium] which results in increased expression of HTATIP2 mRNA (PMID 37236586)
- [Cadmium Chloride results in increased abundance of Cadmium] which results in decreased expression of HTATSF1 mRNA (PMID 37236586)
- [Cadmium Chloride results in increased abundance of Cadmium] which results in decreased expression of HTR6 mRNA (PMID 37325564)
- HTT gene mutant form results in increased susceptibility to Cadmium (PMID 19845833)
- HTT gene mutant form results in increased uptake of Cadmium (PMID 30399392)
- [Cadmium Chloride results in increased abundance of Cadmium] which results in increased expression of HYI mRNA (PMID 37236586)
- [Tetradecanoylphorbol Acetate co-treated with [Cadmium Chloride results in increased abundance of Cadmium]] affects the expression of HYI mRNA (PMID 31904401)
- [Cadmium Chloride results in increased abundance of Cadmium] which results in increased expression of IARS2 mRNA (PMID 37236586, 37325564)
- [Cadmium Chloride results in increased abundance of Cadmium] which results in increased expression of ICA1 mRNA (PMID 37236586)
- [Cadmium Chloride results in increased abundance of Cadmium] which results in decreased expression of ICAM1 mRNA (PMID 37236586)
- Cadmium promotes the reaction [Dietary Fats results in increased expression of ICAM1 protein] (PMID 34875320)
- O(2)-vinyl-1-(pyrrolidin-1-yl)diazen-1-ium-1,2-diolate inhibits the reaction [Cadmium results in increased expression of ICAM1 mRNA] (PMID 15010501)
- [Cadmium Chloride results in increased abundance of Cadmium] which results in increased expression of ID1 mRNA (PMID 37236586)
- [Cadmium Chloride results in increased abundance of Cadmium] which affects the expression of ID2 mRNA (PMID 37236586)
- [Cadmium Chloride results in increased abundance of Cadmium] which results in decreased expression of ID2 mRNA (PMID 37236586)
- [Cadmium Chloride results in increased abundance of Cadmium] which results in increased expression of ID3 mRNA (PMID 37236586)
- [Cadmium Chloride results in increased abundance of Cadmium] which results in decreased expression of ID4 mRNA (PMID 37236586)
- [Cadmium Chloride results in increased abundance of Cadmium] which results in increased expression of IDH2 mRNA (PMID 37236586)
- [Cadmium Chloride results in increased abundance of Cadmium] which results in increased oxidation of IDH2 protein (PMID 30529385)
- [Cadmium Chloride results in increased abundance of Cadmium] which results in decreased expression of IDH3A mRNA (PMID 37236586)
- [Cadmium Chloride results in increased abundance of Cadmium] which results in increased oxidation of IDH3A protein (PMID 30529385)
- [Cadmium Chloride results in increased abundance of Cadmium] which results in increased expression of IDH3B mRNA (PMID 37236586)
- [Cadmium Chloride results in increased abundance of Cadmium] which results in increased oxidation of IDH3G protein (PMID 30529385)
- [Cadmium Chloride results in increased abundance of Cadmium] which results in increased expression of IDI1 mRNA (PMID 37325564)
- [Cadmium Chloride results in increased abundance of Cadmium] which results in increased expression of IDS mRNA (PMID 37236586)
- [Cadmium Chloride results in increased abundance of Cadmium] which results in increased expression of IER5 mRNA (PMID 37236586)
- [Cadmium Chloride results in increased abundance of Cadmium] which results in increased expression of IFI27 mRNA (PMID 37236586)
- [Cadmium Chloride results in increased abundance of Cadmium] which results in increased expression of IFI27L2A mRNA (PMID 37236586)
- [Tetradecanoylphorbol Acetate co-treated with [Cadmium Chloride results in increased abundance of Cadmium]] affects the expression of IFI27L2A mRNA (PMID 31904401)
- [Tetradecanoylphorbol Acetate co-treated with [Cadmium Chloride results in increased abundance of Cadmium]] affects the expression of IFI44 mRNA (PMID 31904401)
- [Cadmium Chloride results in increased abundance of Cadmium] which results in increased expression of IFIT1 mRNA (PMID 37236586)
- [Cadmium Chloride results in increased abundance of Cadmium] which results in increased expression of IFIT3 mRNA (PMID 37236586)
- [Cadmium Chloride results in increased abundance of Cadmium] which results in increased expression of IFITM3 mRNA (PMID 37236586)
- [Cadmium Chloride results in increased abundance of Cadmium] which results in decreased expression of IFNAR1 mRNA (PMID 37325564)
- [Cadmium co-treated with Dextran Sulfate] results in increased expression of IFNG mRNA (PMID 32711312)
- [Cadmium Chloride results in increased abundance of Cadmium] which results in increased expression of IFNGR2 mRNA (PMID 37236586)
- [Cadmium Chloride results in increased abundance of Cadmium] which results in decreased expression of IFT172 mRNA (PMID 37325564)
- [Cadmium Chloride results in increased abundance of Cadmium] which results in increased expression of IFT20 mRNA (PMID 37236586)
- [Cadmium Chloride results in increased abundance of Cadmium] which results in increased expression of IFT22 mRNA (PMID 37236586)
- [Cadmium Chloride results in increased abundance of Cadmium] which results in increased expression of IFT27 mRNA (PMID 37236586)
- [Cadmium Chloride results in increased abundance of Cadmium] which results in increased expression of IFT46 mRNA (PMID 37236586)
- [Cadmium Chloride results in increased abundance of Cadmium] which results in decreased expression of IFT70B mRNA (PMID 37236586)
- [Cadmium Chloride results in increased abundance of Cadmium] which results in increased expression of IFT80 mRNA (PMID 37236586)
- [Cadmium Chloride results in increased abundance of Cadmium] which results in increased expression of IFT88 mRNA (PMID 37236586)
- [Cadmium Chloride results in increased abundance of Cadmium] which results in decreased expression of IGF1 mRNA (PMID 29373603, 31614173)
- [Tetradecanoylphorbol Acetate co-treated with [Cadmium Chloride results in increased abundance of Cadmium]] affects the expression of IGF1 mRNA (PMID 31904401)
- [Cadmium Chloride results in increased abundance of Cadmium] which results in decreased expression of IGF1R mRNA (PMID 29373603)
- [Cadmium Chloride results in increased abundance of Cadmium] which results in increased expression of IGF1R mRNA (PMID 33259630)
- [Cadmium Chloride results in increased abundance of Cadmium] which results in decreased expression of IGF2OS mRNA (PMID 37325564)
- [Cadmium Chloride results in increased abundance of Cadmium] which results in decreased expression of IGFBP1 mRNA (PMID 37236586)
- [Cadmium Chloride results in increased abundance of Cadmium] which results in increased expression of IGFBP2 mRNA (PMID 37236586)
- [Cadmium Chloride results in increased abundance of Cadmium] which results in decreased expression of IGFBP3 mRNA (PMID 33259630, 37236586)
- [Cadmium Chloride results in increased abundance of Cadmium] which results in increased expression of IGFBP4 mRNA (PMID 37236586)
- [Cadmium Chloride results in increased abundance of Cadmium] which affects the expression of IGFBP5 mRNA (PMID 37236586)
- [Cadmium Chloride results in increased abundance of Cadmium] which results in increased expression of IGFBP5 mRNA (PMID 37236586)
- [Cadmium Chloride results in increased abundance of Cadmium] which results in decreased expression of IGFBP6 mRNA (PMID 37325564)
- [Cadmium Chloride results in increased abundance of Cadmium] which results in decreased expression of IGFBP7 mRNA (PMID 33259630)
- [Cadmium Chloride results in increased abundance of Cadmium] which results in increased expression of IGFBP7 mRNA (PMID 37236586)
- [Cadmium Chloride results in increased abundance of Cadmium] which results in decreased expression of IGHA mRNA (PMID 37325564)
- [Cadmium Chloride results in increased abundance of Cadmium] which results in increased expression of IGSF5 mRNA (PMID 37236586)
- [Cadmium Chloride results in increased abundance of Cadmium] which results in increased expression of IGSF9 mRNA (PMID 28111341)
- [Cadmium Chloride results in increased abundance of Cadmium] which results in increased expression of IHH mRNA (PMID 37236586)
- [Cadmium Chloride results in increased abundance of Cadmium] which results in increased expression of IIGP1C mRNA (PMID 37236586)
- [Cadmium Chloride results in increased abundance of Cadmium] which results in increased expression of IKBKE mRNA (PMID 37236586)
- [Cadmium Chloride results in increased abundance of Cadmium] which results in decreased expression of IL10 mRNA (PMID 32917723)
- [Cadmium Chloride results in increased abundance of Cadmium] which results in increased expression of IL10 mRNA (PMID 33359024)
- [Cadmium co-treated with 2,2',4,4'-tetrabromodiphenyl ether] results in decreased expression of IL10 protein (PMID 37357614)
- [Cadmium Chloride results in increased abundance of Cadmium] which results in increased expression of IL10RB mRNA (PMID 37236586)
- [Cadmium Chloride results in increased abundance of Cadmium] which results in increased expression of IL13 mRNA (PMID 33359024)
- [Cadmium Chloride results in increased abundance of Cadmium] which affects the expression of IL13RA1 mRNA (PMID 37236586)
- [Cadmium Chloride results in increased abundance of Cadmium] which results in decreased expression of IL13RA2 mRNA (PMID 37236586)
- [Cadmium Chloride results in increased abundance of Cadmium] which results in decreased expression of IL15 mRNA (PMID 37236586)
- [Cadmium Chloride results in increased abundance of Cadmium] which results in increased expression of IL15RA mRNA (PMID 37236586)
- Cadmium promotes the reaction [Dextran Sulfate results in increased expression of IL17A mRNA] (PMID 32711312)
- Cadmium promotes the reaction [Dextran Sulfate results in increased expression of IL17A protein] (PMID 32711312)
- Cadmium promotes the reaction [ITPR3 mutant form results in increased expression of IL17A mRNA] (PMID 37047547)
- [ITPR3 mutant form results in increased susceptibility to Cadmium] which results in increased expression of IL17A mRNA (PMID 37047547)
- Cadmium promotes the reaction [ITPR3 mutant form results in increased expression of IL17F mRNA] (PMID 37047547)
- [ITPR3 mutant form results in increased susceptibility to Cadmium] which results in increased expression of IL17F mRNA (PMID 37047547)
- [Cadmium Chloride results in increased abundance of Cadmium] which results in increased expression of IL17RC mRNA (PMID 28111341)
- [Cadmium Chloride results in increased abundance of Cadmium] which results in increased expression of IL17RD mRNA (PMID 37236586)
- [Cadmium Chloride results in increased abundance of Cadmium] which results in increased expression of IL18 mRNA (PMID 33359024)
- [Cadmium Chloride results in increased abundance of Cadmium] which results in increased expression of IL1A mRNA (PMID 33359024)
- Cadmium inhibits the reaction [Lipopolysaccharides results in increased expression of IL1A mRNA] (PMID 26363317)
- Cadmium promotes the reaction [Dextran Sulfate results in increased expression of IL1A protein] (PMID 32711312)
- 2,2',4,4'-tetrabromodiphenyl ether promotes the reaction [Cadmium results in increased expression of IL1B protein] (PMID 37357614)
- [Cadmium Chloride results in increased abundance of Cadmium] which results in increased expression of IL1B mRNA (PMID 33359024)
- [Cadmium Chloride results in increased abundance of Cadmium] which results in increased expression of IL1B protein (PMID 33359024, 35870590)
- Cadmium inhibits the reaction [Lipopolysaccharides results in increased expression of IL1B mRNA] (PMID 26363317)
- Cadmium inhibits the reaction [Lipopolysaccharides results in increased secretion of IL1B protein] (PMID 26363317)
- Cadmium promotes the reaction [2,2',4,4'-tetrabromodiphenyl ether results in increased expression of IL1B protein] (PMID 37357614)
- Cadmium promotes the reaction [Dextran Sulfate results in increased expression of IL1B mRNA] (PMID 32711312)
- Cadmium promotes the reaction [Dextran Sulfate results in increased expression of IL1B protein] (PMID 32711312)
- Cadmium promotes the reaction [Dietary Fats results in increased expression of IL1B protein] (PMID 34875320)
- Cadmium results in increased expression of and results in increased secretion of IL1B protein (PMID 38944328)
- fexaramine inhibits the reaction [Cadmium results in increased expression of IL1B mRNA] (PMID 35934034)
- fexaramine inhibits the reaction [Cadmium results in increased expression of IL1B protein] (PMID 35934034)
- Melatonin inhibits the reaction [Cadmium results in increased expression of and results in increased secretion of IL1B protein] (PMID 38944328)
- Melatonin inhibits the reaction [Cadmium results in increased expression of IL1B protein] (PMID 38944328)
- Rosmarinic Acid inhibits the reaction [Cadmium results in increased expression of IL1B protein] (PMID 23548128)
- [Cadmium Chloride results in increased abundance of Cadmium] which results in decreased expression of IL1R1 mRNA (PMID 37236586)
- [Cadmium co-treated with Dextran Sulfate] results in increased expression of IL2 protein (PMID 32711312)
- Cadmium promotes the reaction [ITPR3 mutant form results in increased expression of IL21 mRNA] (PMID 37047547)
- [ITPR3 mutant form results in increased susceptibility to Cadmium] which results in increased expression of IL21 mRNA (PMID 37047547)
- [Cadmium Chloride results in increased abundance of Cadmium] which results in decreased expression of IL21R mRNA (PMID 37325564)
- [Cadmium Chloride results in increased abundance of Cadmium] which results in decreased expression of IL22RA1 mRNA (PMID 37236586)
- Cadmium promotes the reaction [Dextran Sulfate results in decreased expression of IL4 protein] (PMID 32711312)
- Asian ginseng inhibits the reaction [[cadmium sulfate results in increased abundance of Cadmium] which results in increased expression of IL6 mRNA] (PMID 36090678)
- [Cadmium Chloride results in increased abundance of Cadmium] which results in increased expression of IL6 protein (PMID 39396604)
- [Cadmium co-treated with Lipopolysaccharides] results in increased expression of IL6 mRNA (PMID 7676455)
- [Cadmium co-treated with Lipopolysaccharides] results in increased secretion of IL6 protein (PMID 7676455)
- Cadmium inhibits the reaction [Lipopolysaccharides results in increased expression of IL6 mRNA] (PMID 26363317)
- Cadmium inhibits the reaction [Lipopolysaccharides results in increased expression of IL6 protein] (PMID 27496894)
- Cadmium inhibits the reaction [Lipopolysaccharides results in increased secretion of IL6 protein] (PMID 26363317)
- Cadmium promotes the reaction [Dextran Sulfate results in increased expression of IL6 mRNA] (PMID 32711312)
- [cadmium sulfate results in increased abundance of Cadmium] which results in increased expression of IL6 mRNA (PMID 36090678)
- [Carbon Tetrachloride co-treated with Cadmium] results in increased expression of IL6 protein (PMID 33866181)
- Dexamethasone inhibits the reaction [[cadmium sulfate results in increased abundance of Cadmium] which results in increased expression of IL6 mRNA] (PMID 36090678)
- fexaramine inhibits the reaction [Cadmium results in increased expression of IL6 mRNA] (PMID 35934034)
- fexaramine inhibits the reaction [Cadmium results in increased expression of IL6 protein] (PMID 35934034)
- Melatonin inhibits the reaction [Cadmium results in increased expression of IL6 protein] (PMID 38944328)
- Melatonin inhibits the reaction [Cadmium results in increased secretion of IL6 protein] (PMID 38944328)
- O(2)-vinyl-1-(pyrrolidin-1-yl)diazen-1-ium-1,2-diolate inhibits the reaction [Cadmium results in increased expression of IL6 mRNA] (PMID 15010501)
- Rosmarinic Acid inhibits the reaction [Cadmium results in increased expression of IL6 protein] (PMID 23548128)
- [Tetradecanoylphorbol Acetate co-treated with [Cadmium Chloride results in increased abundance of Cadmium]] affects the expression of IL6 mRNA (PMID 31904401)
- [Cadmium Chloride results in increased abundance of Cadmium] which results in increased expression of ILF3 mRNA (PMID 37236586)
- [Cadmium Chloride results in increased abundance of Cadmium] which results in increased expression of ILVBL mRNA (PMID 37236586)
- [Cadmium Chloride results in increased abundance of Cadmium] which results in increased expression of IMMP2L mRNA (PMID 37236586)
- [Cadmium Chloride results in increased abundance of Cadmium] which results in decreased expression of IMPDH1 mRNA (PMID 37236586)
- [Cadmium Chloride results in increased abundance of Cadmium] which results in decreased expression of INAFM2 mRNA (PMID 37236586)
- [Cadmium Chloride results in increased abundance of Cadmium] which results in increased expression of INF2 mRNA (PMID 37236586)
- [Cadmium Chloride results in increased abundance of Cadmium] which results in decreased expression of INHBA mRNA (PMID 37236586)
- [Cadmium Chloride results in increased abundance of Cadmium] which results in increased expression of INMT mRNA (PMID 37236586, 37325564)
- [Cadmium Chloride results in increased abundance of Cadmium] which results in increased expression of INO80 mRNA (PMID 37236586)
- [Cadmium Chloride results in increased abundance of Cadmium] which results in decreased expression of INPP4A mRNA (PMID 37325564)
- [Cadmium Chloride results in increased abundance of Cadmium] which results in increased expression of INPP4A mRNA (PMID 37236586)
- [Cadmium Chloride results in increased abundance of Cadmium] which results in increased expression of INPP4B mRNA (PMID 37236586)
- [Cadmium Chloride results in increased abundance of Cadmium] which results in decreased expression of INPP5A mRNA (PMID 37325564)
- [Cadmium Chloride results in increased abundance of Cadmium] which results in decreased expression of INPPL1 mRNA (PMID 37236586)
- [Cadmium Chloride results in increased abundance of Cadmium] inhibits the reaction [Glucose results in increased secretion of INS1 protein] (PMID 33038468)
- [Cadmium Chloride results in increased abundance of Cadmium] which results in decreased expression of INSC mRNA (PMID 37236586)
- [Cadmium Chloride results in increased abundance of Cadmium] which results in increased expression of INSIG1 mRNA (PMID 37236586)
- [Cadmium Chloride results in increased abundance of Cadmium] which results in decreased expression of INSIG2 mRNA (PMID 37236586)
- [Cadmium Chloride results in increased abundance of Cadmium] which results in increased expression of INSR mRNA (PMID 33259630, 38382403)
- [Cadmium Chloride results in increased abundance of Cadmium] which results in decreased expression of INSYN2A mRNA (PMID 28111341)
- [Cadmium Chloride results in increased abundance of Cadmium] which results in decreased expression of INTS10 mRNA (PMID 37236586)
- [Cadmium Chloride results in increased abundance of Cadmium] which results in decreased expression of INTS12 mRNA (PMID 37236586)
- [Cadmium Chloride results in increased abundance of Cadmium] which results in increased expression of INTS2 mRNA (PMID 37236586)
- [Cadmium Chloride results in increased abundance of Cadmium] which results in decreased expression of INTS5 mRNA (PMID 37236586)
- [Cadmium Chloride results in increased abundance of Cadmium] which results in increased expression of INTS5 mRNA (PMID 28111341)
- [Cadmium Chloride results in increased abundance of Cadmium] which results in decreased expression of INTS6L mRNA (PMID 37236586, 37325564)
- [Cadmium Chloride results in increased abundance of Cadmium] which affects the expression of INTS8 mRNA (PMID 37236586)
- [Cadmium Chloride results in increased abundance of Cadmium] which results in increased expression of INTU mRNA (PMID 37236586)
- [Cadmium Chloride results in increased abundance of Cadmium] which results in decreased expression of IP6K2 mRNA (PMID 37236586)
- [Cadmium Chloride results in increased abundance of Cadmium] which results in increased expression of IPO7 mRNA (PMID 37325564)
- [Cadmium Chloride results in increased abundance of Cadmium] which results in increased expression of IPP mRNA (PMID 37236586)
- [Cadmium Chloride results in increased abundance of Cadmium] which results in increased expression of IQGAP3 mRNA (PMID 37325564)
- [Cadmium Chloride results in increased abundance of Cadmium] which results in increased expression of IQSEC2 mRNA (PMID 37236586)
- [Cadmium Chloride results in increased abundance of Cadmium] which results in increased expression of IRAG1 mRNA (PMID 37236586)
- [Cadmium Chloride results in increased abundance of Cadmium] which results in increased expression of IRAG2 mRNA (PMID 37236586)
- [Tetradecanoylphorbol Acetate co-treated with [Cadmium Chloride results in increased abundance of Cadmium]] affects the expression of IRAK3 mRNA (PMID 31904401)
- [Cadmium Chloride results in increased abundance of Cadmium] which results in increased expression of IRF2BP1 mRNA (PMID 37236586)
- [Cadmium Chloride results in increased abundance of Cadmium] which results in decreased expression of IRF2BP2 mRNA (PMID 37236586)
- [Cadmium Chloride results in increased abundance of Cadmium] which results in increased expression of IRF9 mRNA (PMID 37236586)
- [Cadmium Chloride results in increased abundance of Cadmium] which results in decreased expression of IRGM1 mRNA (PMID 37325564)
- [Cadmium Chloride results in increased abundance of Cadmium] which results in increased expression of IRGM1 mRNA (PMID 37236586)
- [Cadmium Chloride results in increased abundance of Cadmium] which results in increased expression of IRGM2 mRNA (PMID 37236586)
- [Cadmium Chloride results in increased abundance of Cadmium] which results in decreased expression of IRS1 mRNA (PMID 37236586)
- [Cadmium Chloride results in increased abundance of Cadmium] which results in increased expression of IRS1 mRNA (PMID 38382403)
- [Cadmium co-treated with Mercury] results in increased phosphorylation of IRS1 protein (PMID 30629257)
- [Cadmium Chloride results in increased abundance of Cadmium] which results in decreased expression of IRS2 mRNA (PMID 37236586)
- [Cadmium Chloride results in increased abundance of Cadmium] which results in increased expression of IRS2 mRNA (PMID 38382403)
- [Cadmium Chloride results in increased abundance of Cadmium] which results in increased expression of IRX6 mRNA (PMID 28111341)
- [Tetradecanoylphorbol Acetate co-treated with [Cadmium Chloride results in increased abundance of Cadmium]] affects the expression of ISG15 mRNA (PMID 31904401)
- [Cadmium Chloride results in increased abundance of Cadmium] which results in increased expression of ISOC1 mRNA (PMID 37236586)
- [Cadmium Chloride results in increased abundance of Cadmium] which results in increased oxidation of ISOC2A protein (PMID 30529385)
- [Cadmium Chloride results in increased abundance of Cadmium] which results in increased expression of ISPD mRNA (PMID 37325564)
- [Cadmium Chloride results in increased abundance of Cadmium] which results in decreased expression of IST1 mRNA (PMID 37236586)
- [Cadmium Chloride results in increased abundance of Cadmium] which results in increased expression of ITCH mRNA (PMID 37236586)
- [Cadmium Chloride results in increased abundance of Cadmium] which results in increased expression of ITGA3 mRNA (PMID 28111341)
- [Cadmium Chloride results in increased abundance of Cadmium] which results in decreased expression of ITGA5 mRNA (PMID 37236586)
- [Cadmium Chloride results in increased abundance of Cadmium] which results in increased expression of ITGA9 mRNA (PMID 37236586)
- [Cadmium Chloride results in increased abundance of Cadmium] which results in increased expression of ITGB2L mRNA (PMID 37236586)
- [Cadmium Chloride results in increased abundance of Cadmium] which results in decreased expression of ITGB8 mRNA (PMID 37236586)
- [Cadmium Chloride results in increased abundance of Cadmium] which results in decreased expression of ITIH3 mRNA (PMID 37236586)
- [Cadmium Chloride results in increased abundance of Cadmium] which results in decreased expression of ITIH5 mRNA (PMID 37236586)
- [Cadmium Chloride results in increased abundance of Cadmium] which results in increased expression of ITPA mRNA (PMID 37325564)
- [Cadmium Chloride results in increased abundance of Cadmium] which results in decreased expression of ITPR2 mRNA (PMID 37325564)
- Cadmium promotes the reaction [ITPR3 mutant form results in increased expression of RORC mRNA] (PMID 37047547)
- Cadmium promotes the reaction [ITPR3 mutant form results in increased expression of STAT3 mRNA] (PMID 37047547)
- Cadmium promotes the reaction [ITPR3 mutant form results in increased expression of TNF mRNA] (PMID 37047547)
- ITPR3 mutant form results in increased susceptibility to Cadmium (PMID 37047547)
- [ITPR3 mutant form results in increased susceptibility to Cadmium] which results in increased expression of RORC mRNA (PMID 37047547)
- [ITPR3 mutant form results in increased susceptibility to Cadmium] which results in increased expression of STAT3 mRNA (PMID 37047547)
